The Steroid 5alpha-reductase/Lamin B Receptor (LBR) Family (TC 9.B.115)

Transporter Classification Database family. Class 9: Incompletely Characterized Transport Systems; subclass 9.B: Putative transport proteins. 25 transport systems.

9.B.115.1.1  Oxidoreductase of 240 aas and 7 TMSs.
Example: Oxidoreductase of Galdieria sulphuraria (M2X3K0) [Rhodophyta]
Protein: Gasu_17520 (M2X3K0) - Oxidoreductase, acting on the CH-CH group of donors - Galdieria sulphuraria (Red alga) - 7 TMS

9.B.115.1.2  Membrane protein of 288 aas and 8 TMSs in a 2+2+2+2 arrangement.
Example: Membrane protein of Arthrobacter phenanthrenivorans (F0M2Z7) [Actinobacteria]
Protein: F0M2Z7 - Putative membrane protein - Arthrobacter phenanthrenivorans (strain DSM 18606 / JCM 16027 / LMG 23796 / Sphe3) - 8 TMS

9.B.115.1.3  SαR homologue of 295 aas and 8 putative TMSs
Example: SαR homologue of Mycobacterium marinum (B2HS04) [Actinobacteria]
Protein: B2HS04 - Conserved hypothetical membrane protein - Mycobacterium marinum (strain ATCC BAA-535 / M) - 8 TMS

9.B.115.1.4  SαR homologue of 321 aas and 6 TMSs
Example: SαR homologue of Chlamydomonas reinhardtii (A8ILY4) [Plants]
Protein: A8ILY4 - Predicted protein - Chlamydomonas reinhardtii - 6 TMS

9.B.115.1.5  SαR homologue of 300 aas and 5 putative TMSs
Example: SαR homologue of Thalassiosira pseudonana (B8C953) [Stramenopiles (Marine diatoms)]
Protein: B8C953 - Predicted protein - Thalassiosira pseudonana (Marine diatom) - 5 TMS

9.B.115.1.6  Uncharacterized protein of 243 aas and 5 TMSs; possible isoprenylcysteine carboxyl methyltransferase family protein
Example: UP of Sphingobacterium spiritivorum [Bacteroideetes]
Protein: D7VS98 - Uncharacterized protein - Sphingobacterium spiritivorum ATCC 33861 - 5 TMS

9.B.115.1.7  Uncharacterized protein of 229 aas and 5 or 6 TMSs.
Example: UP of Candidatus Thorarchaeota archaeon AB_25 (marine sediment metagenome)
Protein: OLS26917.1 - hypothetical protein ThorAB25_20800 - Candidatus Thorarchaeota archaeon AB_25 - 5 TMS

9.B.115.1.8  Uncharacterized protein of 207 aas and 4 TMSs.
Example: UP of Candidatus Thorarchaeota archaeon AB_25 (marine sediment metagenome)
Protein: OLS29515 - OLS29515.1 hypothetical protein ThorAB25_16090 - Candidatus Thorarchaeota archaeon AB_25 - 4 TMS

9.B.115.1.9  Uncharacterized protein of 203 aas and 4 TMSs in a 1 + 2 + 1 TMS arrangement.
Example: UP of Candidatus Thorarchaeota archaeon AB_25 (marine sediment metagenome)
Protein: OLS30159 - OLS30159.1 hypothetical protein ThorAB25_11560 - Candidatus Thorarchaeota archaeon AB_25 - 4 TMS

9.B.115.1.10  DUF1295 domain-containing protein of 249 aas and 6 TMSs in a 2 + 2 + 2 TMS arrangement.
Example: DUF1295 protein of Rhizobium mesoamericanum
Protein: WP_007535468.1 - DUF1295 domain-containing protein - Rhizobium mesoamericanum - 6 TMS

9.B.115.1.11  Isoprenylcysteine carboxylmethyltransferase family protein of 158 aas and 4 TMSs in a 2 + 2 TMS arrangement.
Example: Carboxylmethyltransferase of Nitratireductor soli
Protein: WP_048647877.1 - isoprenylcysteine carboxylmethyltransferase family protein - Nitratireductor soli - 3 TMS

9.B.115.1.12  Bifunctional phosphatidyl-N-methylethanolamine N-methyltransferase/phosphatidyl-N-dimethylethanolamine N-methyltransferaseof 206 as and 3 or 4 TM
Example: Methyl transferase of Saccharomyces cerevisiae
Protein: NP_012607.1 - bifunctional phosphatidyl-N-methylethanolamine N-methyltransferase/phosphatidyl-N-dimethylethanolamine N-methyltransferase - Saccharomyces cerevisiae S288C - 4 TMS

9.B.115.1.14  Uncharacterized protein of 848 aas and 14 TMSs.
Example: UP of Kazachstania naganishii
Protein: XP_022466593.1 - hypothetical protein KNAG_0J02690 - Kazachstania naganishii CBS 8797 - 13 TMS

9.B.115.1.15  Uncharacterized protein of 569 aas and 9 or 10 TMSs
Example: UP of Asanoa ishikariensis
Protein: WP_090801417.1 - hypothetical protein - Asanoa ishikariensis - 9 TMS

9.B.115.2.1  Phosphatidyl-N-methylethanolamine N-methyltransferase of 168 aas and 3 or 4 TMSs.
Example: Methyltransferase of Sorghum bicolor
Protein: XP_002452437.1 - phosphatidyl-N-methylethanolamine N-methyltransferase - Sorghum bicolor - 3 TMS

9.B.115.2.2  Uncharacterized protein of 197 aas and 6 TMSs
Example: UP of Sphaeroforma arctica
Protein: XP_014160854.1 - hypothetical protein SARC_00903 - Sphaeroforma arctica JP610 - 5 TMS

9.B.115.2.3  Uncharacterized protein of 180 aas and 4 or 5 TMSs
Example: UP of Chlorella variabilis
Protein: XP_005851476.1 - hypothetical protein CHLNCDRAFT_137846 - Chlorella variabilis - 4 TMS

9.B.115.3.1  Uncharacterized protein of 182 aas and 6 putative TMSs.
Example: UP of Acidithiobacillus thiooxidans
Protein: WP_031570685.1 - hypothetical protein - Acidithiobacillus thiooxidans - 3 TMS

9.B.115.4.1  The lamin B receptor , LBR, of 741 aas and 8 - 10 TMSs. See family description for details.
Example: LBR of Drosophila melanogaster (Fruit fly)
Protein: LBR (Q8MLV1) - Lamin-B receptor - Drosophila melanogaster (Fruit fly) - 10 TMS - Nucleus inner membrane / Multi-pass membrane protein / Nucleoplasmic side

9.B.115.4.2  Delta24(24(1))-sterol reductase (SR) of 489 aas and 9 TMSs in a 4 + 4 + 1 TMS arrangement.
Example: SR of Cryptococcus neoformans
Protein: OWT41055.1 - delta24(24(1))-sterol reductase - Cryptococcus neoformans var. grubii Bt1 - 9 TMS

9.B.115.4.3  Uncharacterized protein of 349 aas and 8 or 9 TMSs in a 3 + 2 + 1 + 2 or 3 TMS arrangement.
Example: UP of Cannabis sativa
Protein: KAF4384806.1 - hypothetical protein G4B88_000202 - Cannabis sativa - 8 TMS

9.B.115.4.4  FACT complex subunit spt16-like of 1494 aas and 11 or 12 TMSs in a 4 + 4 + 2 or 3 +1 TMS arrangement.
Example: Spt16 homolog of Quercus suber
Protein: XP_023929068.1 - FACT complex subunit spt16-like - Quercus suber - 10 TMS

9.B.115.4.5  7-Dehydrocholesterol reductase-like isoform X1 of 573 aas and 9 or 10 TMSs in a 4 + 4 + 1 or 2 TMS arrangement.
Example: 7-DCR of Durio zibethinus
Protein: XP_022716427.1 - 7-dehydrocholesterol reductase-like isoform X1 - Durio zibethinus - 10 TMS

9.B.115.4.6  DUF1295 domain-containing protein of 379 aas and 9 - 10 TMSs in a 3 + 4 + 2 or 3 TMS arrangement.
Example: DUF1295 protein of Nitrospinae bacterium
Protein: MYA97632.1 - DUF1295 domain-containing protein - Nitrospinae bacterium - 8 TMS

9.B.115.4.7  7-Dehydrocholesterol reductase of 422 aas and 9 or 10 TMSs in a 4 (2 + 2) + 4 (2 + 2) + 1 or 2 TMS arrangement.
Example: 7-DCR of Deltaproteobacteria bacterium
Protein: GDX81136.1 - 7-dehydrocholesterol reductase - Deltaproteobacteria bacterium - 9 TMS